Relations of Homo sapiens phosphoric acid in PathBank, through Pathway Commons
The pairs below are inferred automatically from reactions and complexes. Any citations are for those, not for the pair itself.

phosphoric acid is used to produce pyridoxine 5'-phosphate.
phosphoric acid reacts with pyridoxine.